EXD3
Organism: Homo sapiens
Identifier: Q8N9H8
Protein name: Exonuclease mut-7 homolog

Regulation collected from pathway and interaction resources:
- Binding partners, no direction known: DAZAP2 [HPRD, IntAct, SPIKE; PMID 16189514, 19060904]; PLSCR1 [HPRD, SPIKE; PMID 16189514]

Intercellular roles and location: intracellular